Reaction class: C1x-C8x:*-*:C1y+N1x-C8y+N4x; C1y-C8y:*-*:C1x+C5x+X-C8x+C8y+X
KEGG reaction class RC02245 (atom-type changes at the reaction centre, the different atoms and the matched atoms)

## Substrate-product pairs
  5-FU / 5,6-Dihydro-5-fluorouracil

## Reactions
  5-FU + NADPH + H+ <=> 5,6-Dihydro-5-fluorouracil + NADP+ (R08226)

## Pathways
  Drug metabolism - other enzymes (rn00983)

## Orthologs
  dihydropyrimidine dehydrogenase (NADP+) [EC:1.3.1.2] (K00207)
